Biotin biosynthesis in Escherichia coli (strain SE11)

Class: Cofactor biosynthesis

Member: 8-amino-7-oxononanoate synthase, gene bioF (ECSE_0829), UniProt B6I7T0, EC 2.3.1.47
  6-carboxyhexanoyl-[ACP] + L-alanine + H(+) = (8S)-8-amino-7-oxononanoate + holo-[ACP] + CO2 [RHEA:42288]
  Cofactors: pyridoxal 5'-phosphate
  Function: Catalyzes the decarboxylative condensation of pimeloyl-[acyl-carrier protein] and L-alanine to produce 8-amino-7-oxononanoate (AON), [acyl-carrier protein], and carbon dioxide.
  Evidence for the pathway: by sequence model
Member: Pimeloyl-[acyl-carrier protein] methyl ester esterase, gene bioH (ECSE_3679), UniProt B6I2X6, EC 3.1.1.85
  6-carboxyhexanoyl-[ACP] methyl ester + H2O = 6-carboxyhexanoyl-[ACP] + methanol + H(+) [RHEA:42700]
  Location: Cytoplasm
  Evidence for the pathway: by sequence model

Sub-pathway: biotin from 7,8-diaminononanoate
Step 2 of 2: Biotin synthase, gene bioB (ECSE_0828), UniProt B6I7S9, EC 2.8.1.6
  (4R,5S)-dethiobiotin + (sulfur carrier)-SH + 2 reduced [2Fe-2S]-[ferredoxin] + 2 S-adenosyl-L-methionine = (sulfur carrier)-H + biotin + 2 5'-deoxyadenosine + 2 L-methionine + 2 oxidized [2Fe-2S]-[ferredoxin] [RHEA:22060]
  Cofactors: [4Fe-4S] cluster, [2Fe-2S] cluster
  Evidence for the pathway: by sequence model
